mitochondrial import inner membrane translocase subunit TIM10
KEGG ortholog K17778
Symbol: TIM10

[Genes in model organisms]
* Homo sapiens (human): TIMM10
* Drosophila melanogaster (fruit fly): Tim10
* Caenorhabditis elegans (nematode): tin-10
* Saccharomyces cerevisiae (budding yeast): TIM10
* Arabidopsis thaliana (thale cress): TIM10
* Rattus norvegicus (rat): Timm10
* Schizosaccharomyces pombe (fission yeast): tim10
* Oryza sativa japonica (Japanese rice): 4334631, 4342818
